Pathway figure: Notch canonical and non-canonical pathway
Paper: Colon cancer stem cells: Potential target for the treatment of colorectal cancer. Riya Gupta, et al. Cancer Biol Ther. 2019;20(8):1068-1082. PMC6606008, F1

Caption: Schematic representation of Notch canonical and non-canonical pathway. Initiation of Notch signaling occurs on ligand binding to the receptor. There are five typical Notch ligands Delta like, 1, 3, and 4 and Jagged 1 and 2 with a Delta-Serrate-Lag 2 (DSL) domain, while atypical ligands include DNER, F3/Contactin and NB-3 without a DSL domain and four Notch receptors Notch 1–4. Proteolytic cleavage by disintegrin and metalloproteases family proteases (MMP), and gamma-secretase releases active Notch intracellular domain (NICD). The biological process is mediated by Notch via canonical and noncanonical pathways. In the canonical Notch pathway, NICD translocates to the nucleus and binds to the transcription factor CSL. Mastermind co-activators activate the CSL-NICD complex leading to suppression of differentiation and maintenance of stemness by activating transcriptional targets HES1 and HEY1. HES1 increases the stemness-related genes in CRC cells and CSC surface markers CD133, ALDH1, and ABCG2. In noncanonical pathway, atypical ligand interacts with receptor promoting differentiation by formation of CSL-NICD-Deltex complex.,,.
